Pathway: fatty acid metabolism
Organism: Lactobacillus acidophilus (strain ATCC 700396 / NCK56 / N2 / NCFM)

Class: Lipid metabolism

Member: Fatty acid double-bond hydratase, gene LBA0649, UniProt Q5FL96, EC 4.2.1.-
  (9Z)-hexadecenoate + H2O => 10-hydroxyhexadecanoate [RHEA:75767] PMID:23519674
  (9Z)-octadecenoate + H2O => 10-hydroxyoctadecanoate [RHEA:75751] PMID:22955678, PMID:23519674
  (9Z,12Z)-octadecadienoate + H2O => (12Z)-10-hydroxyoctadecenoate [RHEA:76599] PMID:22955678, PMID:23519674
  (9Z,12Z,15Z)-octadecatrienoate + H2O => (12Z,15Z)-10-hydroxyoctadecadienoate [RHEA:76607] PMID:23519674
  Cofactors: FAD
  Location: Cytoplasm
  Evidence for the pathway: curator inference
